Tfap4 (MGI:MGI:103239)
GO-CAM causal activity model. Organism: Mus musculus.

Annotated activities:
- Tfap4 has DNA-binding transcription activator activity, RNA polymerase II-specific [PMID 15944155]
- Tfap4 has RNA polymerase II cis-regulatory region sequence-specific DNA binding [PMID 15944155]
- Tfap4 acts causally upstream of or within obsolete positive regulation of cysteine-type endopeptidase activity (input Casp9) [PMID 15944155]
- Tfap4 acts causally upstream of or within positive regulation of transcription by RNA polymerase II (input Casp9) [PMID 15944155]